pknox1.1 (ZFIN:ZDB-GENE-020122-5)
GO-CAM causal activity model. Organism: Danio rerio.

Annotated activities:
- pknox1.1 acts causally upstream of or within hindbrain development [PMID 14711874]
- pknox1.1 acts causally upstream of or within neural crest cell differentiation [PMID 14711874]
- pknox1.1 has sequence-specific DNA binding [PMID 24480644]
Other statements:
- pknox1.1 (located in cytoplasm) [PMID 14711874]
- pknox1.1 (located in nucleus) [PMID 14711874]